PTF1 complex (Ptf1a, Tcf12, Rbpj)
Rattus norvegicus, CORUM

Transcriptional activity of PTF1 complex is independent of Notch signaling, because Ptf1a occupies the NotchIC docking site on Rbpj and Rbpl. Since Rbpj from rat was not available in the UniProt database at the time of annotation, the orthologous protein from mouse was used.

Functions: regulation of RNA biosynthetic process; regulation of transcription, DNA-templated; DNA binding; neurogenesis; generation of neurons; pancreas development; nucleus
Disease: Mutations in Ptf1a are associated with pancreatic and cerebellar agenesis.
Cell line: pancreas
Purification: chromatin immunoprecipitation assays
Reference: PMID 16354684

Subunits (3):
- Rbpj (recombination signal binding protein for immunoglobulin kappa J region): Recombining binding protein suppressor of hairless
- Tcf12 (transcription factor 12): Transcription factor 12
- Ptf1a (pancreas associated transcription factor 1a): Pancreas transcription factor 1 subunit alpha
